The Uncharacterized Bacterial Protein-9 (UBUP9) Family (TC 9.B.260)
============================================================

Transporter Classification Database family. Class 9: Incompletely Characterized Transport Systems; subclass 9.B: Putative transport proteins.

The Uncharacterized Protein from Uncultured Bacteria-9 (UPUB9) Family

This family consists of large proteins (~450 - 550 aas) with a long hydrophilic N-terminal domain that may be a protease domain and shows some seqence similarity with the YggT proteins (TC# 9.B.4). In contrast to the YggT proteins which have from 2 - 6 TMSs, UPUB9 proteins have a C-terminal domain of about 6 TMSs following the hydrophilic domain. They are only from uncultured bacteria.